Organism: Lachnoclostridium phytofermentans (strain ATCC 700394 / DSM 18823 / ISDg) (Clostridium phytofermentans)

Sub-pathway: deamido-NAD(+) from nicotinate D-ribonucleotide
Step 1 of 1: Probable nicotinate-nucleotide adenylyltransferase, gene nadD (Cphy_2546), UniProt A9KMF3, EC 2.7.7.18
  nicotinate beta-D-ribonucleotide + ATP + H(+) = deamido-NAD(+) + diphosphate [RHEA:22860]
  Evidence for the pathway: by sequence model

Pathway: NAD(+) biosynthesis (cofactor biosynthesis) in Lachnoclostridium phytofermentans (strain ATCC 700394 / DSM 18823 / ISDg) (Clostridium phytofermentans).
